# HSP90AB1
Organism: Homo sapiens

Complexes listed under this subunit:
1. HSP90AB1 x2, FKBP4 x3 [PDB; PDB:1qz2]
2. HSP90AB1 x2, STIP1 x2 [PDB; PDB:3fwv]
3. HSP90AB1 x2, BRAF, CDC37 [PDB; PDB:7zr0]
4. AIP, HSP90AB1 x2, AHR [PDB; PDB:8qmo, PDB:7zub]
5. RAF1, HSP90AB1 x2, CDC37 [PDB; PDB:7z38, PDB:7z37]
6. HSP90AB1 x2, BRAF, PPP5C, CDC37 [PDB; PDB:7zr5, PDB:7zr6]
7. RAF1, HSP90AB1 x2, PPP5C, CDC37 [PDB; PDB:8gft, PDB:8gae]
8. CAPN1-HSP90AB1 complex: CAPN1, HSP90AB1 [CORUM; PMID 25575026]
9. HSP90AB1 x2, CDK4, CDC37 [PDB; PDB:5fwk, PDB:5fwm, PDB:5fwp, PDB:5fwl]
10. LRRK2-CHIP-HSP90 complex: HSP90AB1, LRRK2, STUB1 [CORUM; PMID 19196961]
11. p38gamma-Hsp90-K-Ras complex: KRAS, HSP90AB1, MAPK12 [CORUM; PMID 24962213]
12. HSP90-CDC37-LRRK2 complex: HSP90AB1, CDC37, LRRK2 [CORUM, Compleat; PMID 16321986]
13. HSP90AB1 x3 [PDB; PDB:5ucj, PDB:7ulj, PDB:8eob, PDB:5uch, PDB:6n8w, PDB:5uc4, PDB:5uci, PDB:3pry]
14. RNA-induced silencing complex, RISC: HSP90AB1, TARBP2, AGO2, DICER1 [CORUM, Compleat; PMID 16357216]
15. HSP90B-CDC37 chaperone complex: HSP90AB1 x2, CDC37 x2 [ComplexPortal; PMID 18359116, 19387550, 14755292]
16. TNF-alpha/NF-kappa B signaling complex 9: CHUK, HSP90AB1, FKBP5, NFKBIB, CDC37 [CORUM, Compleat; PMID 14743216]